Reaction catalysed:
- phosphoethanolamine + CTP + H(+) = CDP-ethanolamine + diphosphate
Rhea reactions: phosphoethanolamine + CTP + H(+) = CDP-ethanolamine + diphosphate (RHEA:24592)
Pathways recorded on its proteins:
- Phospholipid metabolism; phosphatidylethanolamine biosynthesis; phosphatidylethanolamine from ethanolamine (9)

Swiss-Prot proteins (9 in 9 organisms):
- Arabidopsis thaliana (Mouse-ear cress): PECT1 (Q9ZVI9)
- Bos taurus (Bovine): PCYT2 (Q5EA75)
- Dictyostelium discoideum (Social amoeba): pctA (Q55BZ4)
- Encephalitozoon cuniculi (strain GB-M1) (Microsporidian parasite): MUQ1 (Q8SQW6)
- Homo sapiens (Human): PCYT2 (Q99447)
- Mus musculus (Mouse): Pcyt2 (Q922E4)
- Rattus norvegicus (Rat): Pcyt2 (O88637)
- Saccharomyces cerevisiae (strain ATCC 204508 / S288c) (Baker's yeast): ECT1 (P33412)
- Schizosaccharomyces pombe (strain 972 / ATCC 24843) (Fission yeast): SPAC15E1.05c (Q9UTI6)

This is EC 2.7.7.14, ethanolamine-phosphate cytidylyltransferase.
Other names: CTP:phosphoethanolamine cytidylyltransferase; phosphorylethanolamine transferase
Class: Transferases (EC 2.-.-.-) > Transferring phosphorus-containing groups (EC 2.7.-.-) > Nucleotidyltransferases (EC 2.7.7.-)
